Candidate Homo sapiens genes, from OCR of the figure and alias matching: POLI, VHL, ARG1, IFNG, CXCL10, PTEN, CCL2

Caption: Genomic characteristics of ccRCC for manipulating the TIME. (A) VHL mutations result in reduced pVHL production and reduced HIF-1α/2α degradation. Excess HIF-1α/2α upregulates the expression of PD-L1 on MDSC, M2-like TAMs, and DCs by binding to the hypoxia response element (HRE). HIF-1α promotes MDSCs to produce iNOS and Arg-1 and to differentiate into M2-like TAMs. HIF-1α promotes the recruitment of Tregs, and mediates the inhibitory effect of M2-like TAMs on the effector function of CD8+ TILs. (B) PBRM1 mutation leads to PBAF complex dysfunction, which upregulates interferon-stimulated gene (ISG) expression, thereby enhancing the tumor killing effect mediated by IFN-γ signaling. PBAF inactivation also promotes the secretion of CXCL9 and CXCL10 by tumor cells. BAP1 mutations are associated with the immuno-exhausted tumor microenvironment. SETD2 mutations are associated with the immune-silenced tumor microenvironment. (C) PTEN mutations activate the P13K-Akt pathway, resulting in upregulation of VEGF, CCL2, and IL-23 expression, which contribute to the recruitment of Tregs, DCs, and MDSCs. (D) Frameshift INDELs and HERV expression can generate abundant neoantigens, which stimulate the production of neoantigen-specific T cells. Arm level SCNA can disrupt the antigen-presenting capacity of MHC on tumor cells, resulting in inactivation of tumor-specific immune responses.
Paper: Roles of the Dynamic Tumor Immune Microenvironment in the Individualized Treatment of Advanced Clear Cell Renal Cell Carcinoma. Enyu Lin, et al. Front Immunol. 2021;12:653358. PMC7970116, Figure 3
Pathway figure: Genomic characteristics of ccRCC for manipulating the TIME
